Schematic representation of the relationship between Rab1a and the HIF-1a/miR-212-3p/Rab1a regulatory pathway in HCC proliferation and migration
Hypoxia-mediated miR-212-3p downregulation enhances progression of intrahepatic cholangiocarcinoma through upregulation of Rab1a. Panzhang Hou, et al. Cancer Biol Ther. 2018;19(11):984-993. PMC6301827, F7

Possible Homo sapiens genes, matched automatically to the figure's text: HIF1A, CDK4, RAB1A, CDK2, CDH1
